Pathway figure: Mitochondrial quality control
Paper: SIRT3 Regulation of Mitochondrial Quality Control in Neurodegenerative Diseases. Hao Meng, et al. Front Aging Neurosci. 2019;11:313. PMC6861177, F1
Possible Homo sapiens genes, matched automatically to the figure's text: OPA1, TFAM, NRF1

Caption: Mitochondrial quality control. (A) Mitochondrial unfolded protein response. Refolding or degradation of mitochondrial misfolded/unfolded proteins is mainly mediated by molecular chaperones and proteolytic enzymes in the mitochondria. (B) Dynamic remodeling and repair of mitochondrial fission and fusion. Mitochondrial fission is regulated by dynamin-related GTPase (DRP1) and FIS1, while mitochondrial fusion is regulated by MFN1/2 and optic atrophy 1 (OPA1). (C) Mitophagy. The PINK1–Parkin-mediated mitophagy pathway can mediate the formation of autophagosomes. (D) Mitochondrial biogenesis. Mitochondrial biogenesis is mainly regulated by PGC-1α and nuclear respiratory factors 1 and 2 (NRF1/2).
